Organism: Homo sapiens
Source: UniProt keyword, keyword

Members (18):
- CNBD2, CNGA1, CNGA2, CNGA4, CNGB1, HCN1, HCN2, HCN3, HCN4, PDE10A, POPDC1, POPDC3, PRKAR1A, PRKAR1B, PRKAR2A, PRKAR2B, RAPGEF3, RAPGEF4

Category: cAMP-binding